Compound: Aclacinomycin N
KEGG compound C18637

[Properties]
* Formula: C42H55NO15
* Exact mass: 813.3572
* Mol weight: 813.88

[Reactions]
* Aclacinomycin S <=> Aclacinomycin N (R09333)
* Aclacinomycin N + Oxygen <=> Aclacinomycin A + Hydrogen peroxide (R09334, EC 1.1.3.45)

[Pathways]
* Biosynthesis of type II polyketide products (map01057)
* Biosynthesis of secondary metabolites (map01110)

[Classification]
* Lipids > PK  Polyketides > PK13 Aromatic polyketides > PK1305 Anthracyclinones

[Cross-references]
* PubChem: 124489311
* ChEBI: 75091
